# S1PR1, sphingosine-1-phosphate receptor 1 (Homo sapiens)

Lipid-related gene in the LIPID MAPS Proteome Database (LMP002628). Gene ID 1901. UniProt P21453.

Synonyms: CD363; CHEDG1; D1S3362; ECGF1; EDG-1; EDG1; S1P1
Map Location: 1p21
Summary: The protein encoded by this gene is structurally similar to G protein-coupled receptors and is highly expressed in endothelial cells. It binds the ligand sphingosine-1-phosphate with high affinity and high specificity, and suggested to be involved in the processes that regulate the differentiation of endothelial cells. Activation of this receptor induces cell-cell adhesion. [provided by RefSeq, Jul 2008]
Function: G-protein coupled receptor for the bioactive lysosphingolipid sphingosine 1-phosphate (S1P) that seems to be coupled to the G(i) subclass of heteromeric G proteins. Signaling leads to the activation of RAC1, SRC, PTK2/FAK1 and MAP kinases. Plays an important role in cell migration, probably via its role in the reorganization of the actin cytoskeleton and the formation of lamellipodia in response to stimuli that increase the activity of the sphingosine kinase SPHK1. Required for normal chemotaxis toward sphingosine 1-phosphate. Required for normal embryonic heart development and normal cardiac morphogenesis. Plays an important role in the regulation of sprouting angiogenesis and vascular maturation. Inhibits sprouting angiogenesis to prevent excessive sprouting during blood vessel development. Required for normal egress of mature T-cells from the thymus into the blood stream and into peripheral lymphoid organs. Plays a role in the migration of osteoclast precursor cells, the regulation of bone mineralization and bone homeostasis (By similarity). Plays a role in responses to oxidized 1-palmitoyl-2-arachidonoyl-sn-glycero-3- phosphocholine by pulmonary endothelial cells and in the protection against ventilator-induced lung injury. {ECO
Induction: By the tumor promoter phorbol 12-myristate 13-acetate (PMA) in the presence of cycloheximide.
Ptm: S1P-induced endothelial cell migration requires the PKB/AKT1- mediated phosphorylation of the third intracellular loop at the Thr-236 residue. {ECO
Similarity: Belongs to the G-protein coupled receptor 1 family.
Subcellular Location: Cell membrane; Multi-pass membrane protein. Endosome. Membrane raft. Note=Recruited to caveolin-enriched plasma membrane microdomains in response to oxidized 1-palmitoyl- 2-arachidonoyl-sn-glycero-3-phosphocholine. Ligand binding leads to receptor internalization.
Subunit: Interacts with GNAI1 and GNAI3.
Tissue Specificity: Endothelial cells, and to a lesser extent, in vascular smooth muscle cells, fibroblasts, melanocytes, and cells of epithelioid origin.
KEGG pathways: FoxO signaling pathway
Reactome pathways: G alpha (i) signalling events
GO function: G-protein coupled receptor activity (TAS); G-protein coupled receptor binding (IPI); sphingolipid binding (IEA); sphingosine-1-phosphate receptor activity (IDA)
GO process: actin cytoskeleton reorganization (ISS); adenylate cyclase-inhibiting G-protein coupled receptor signaling pathway (IEA); angiogenesis (IEA); blood vessel maturation (ISS); brain development (IEA); cardiac muscle tissue growth involved in heart morphogenesis (ISS); cell adhesion (TAS); cell migration (ISS); chemotaxis (ISS); endothelial cell differentiation (IEA); G-protein coupled receptor signaling pathway (TAS); heart trabecula morphogenesis (ISS); lamellipodium assembly (ISS); negative regulation of stress fiber assembly (IEA); neuron differentiation (IEA); positive regulation of cell migration (IEA); positive regulation of cytosolic calcium ion concentration involved in phospholipase C-activating G-protein coupled signaling pathway (IEA); positive regulation of positive chemotaxis (IEA); positive regulation of Ras GTPase activity (IEA); positive regulation of smooth muscle cell proliferation (IEA); positive regulation of transcription from RNA polymerase II promoter (IEA); regulation of bone mineralization (ISS); regulation of bone resorption (ISS); regulation of cell adhesion (IEA); sphingosine-1-phosphate signaling pathway (IDA); T cell migration (ISS); transmission of nerve impulse (IEA)
GO component: endosome (IEA); external side of plasma membrane (IEA); integral component of membrane (IEA); intrinsic component of plasma membrane (IDA); plasma membrane (TAS)
Domains: EDG-1 sphingosine 1-phosphate receptor; G protein-coupled receptor, rhodopsin-like; GPCR, rhodopsin-like, 7TM; Sphingosine 1-phosphate receptor